MNXR159699: reaction in the MetaNetX namespace

Reaction: 2 Hydroxyphthioceranoyl-CoA (MNXM1093200) + SL1278 (SL-1 precursor) (MNXM1094122) = 2 CoA (MNXM727276) + sulfolipid I (MNXM83045)
Not balanced or not checked.

The same reaction in each source database:
- BiGG MMPL8: 2 Coenzyme A + Sulfonated tetra-acyl trehalose = SL1278 (SL-1 precursor) + 2 Hydroxyphthioceranoyl-CoA
